Max (MGI:MGI:96921)
GO-CAM causal activity model. Organism: Mus musculus.

Annotated activities:
- Max has DNA binding [direct assay: PMID 8521822]
- Max acts causally upstream of or within regulation of DNA-templated transcription [genetic interaction: PMID 8521822]
Other statements:
- Max (located in nucleus) [direct assay: PMID 22770845]